# Galantamine (USAN/INN)
KEGG drug D04292
Also called: Reminyl (TN)

## Properties
- Formula: C17H21NO3
- Exact mass: 287.1521
- Mol weight: 287.35
- Source: Galanthus woronowii

## Efficacy
- Dementia therapeutic agent, Acetylcholinesterase inhibitor

## Targets
- ACHE

## Pathways of the targets
- Glycerophospholipid metabolism (hsa00564)
- Cholinergic synapse (hsa04725)

## Metabolism
- Enzyme: CYP2D6, CYP3A4

## Class
- Neuropsychiatric agent
- DG01595  Cholinesterase inhibitor
- DG01593  Acetylcholinesterase inhibitor
- DG01968  Antidementia agent
- Metabolizing enzyme substrate
- DG01644  CYP2D6 substrate
- DG01633  CYP3A/CYP3A4 substrate
- DG02913  CYP3A4 substrate

## Classification
- Anatomical Therapeutic Chemical (ATC) classification > N NERVOUS SYSTEM > N06 PSYCHOANALEPTICS > N06D ANTI-DEMENTIA DRUGS > N06DA Anticholinesterases > N06DA04 Galantamine
- Drug groups > Neuropsychiatric agent > DG01595  Cholinesterase inhibitor > DG01593  Acetylcholinesterase inhibitor > DG00985  Galantamine
- Drug groups > Neuropsychiatric agent > DG01968  Antidementia agent > DG00985  Galantamine
- Drug groups > Metabolizing enzyme substrate > DG01644  CYP2D6 substrate > DG00985  Galantamine
- Drug groups > Metabolizing enzyme substrate > DG01633  CYP3A/CYP3A4 substrate > DG02913  CYP3A4 substrate > DG00985  Galantamine
- Target-based classification of drugs > Enzymes > Hydrolases (EC3) > Carboxylic-ester hydrolases > ACHE
- Drug metabolizing enzymes and transporters [br08309.html] > Drug metabolizing enzymes

## Comment
- Galanthus alkaloid
- Alzheimer's disease treatment
- Same as: C08526
- ATC code: N06DA04
- Chemical structure group: DG00985
- Product (DG00985): D02173<JP/US>

## Cross-references
- CAS: 357-70-0
- PubChem: 47206224
- PDB-CCD: GNT[PDBj]
- LigandBox: D04292
- NIKKAJI: J11.407C
